Tpst2: innate immunity interactions
Curated in InnateDB. Organism: Mus musculus.

Stat4 interacts with Tpst2 (transcriptional regulation; Tpst2 dna). chromatin immunoprecipitation array, CD4-positive helper T cell, PMID 19710469